Reaction: Pitavastatin = Pitavastatin-lactone + 2 H2O
Mass and charge balanced.
Compounds:
- Pitavastatin (MNXM744865; biggM:ptvst), C50H46CaF2N2O8, charge 0, SMILES O=C([O-])CC(O)CC(O)/C=C/C1=C(C2CC2)N=C2C=CC=CC2=C1C1=CC=C(F)C=C1.O=C([O-])CC(O)CC(O)/C=C/C1=C(C2CC2)N=C2C=CC=CC2=C1C1=CC=C(F)C=C1.[Ca+2]
- Pitavastatin-lactone (MNXM744867; biggM:ptvstlac), C50H42CaF2N2O6, charge 0, SMILES O=C1CC([O-])CC(/C=C/C2=C(C3=CC=C(F)C=C3)C3=CC=CC=C3N=C2C2CC2)O1.O=C1CC([O-])CC(/C=C/C2=C(C3=CC=C(F)C=C3)C3=CC=CC=C3N=C2C2CC2)O1.[Ca+2]
- H2O (WATER; mnx:WATER), H2O, charge 0, SMILES [H]O[H]

The same reaction in each source database:
- BiGG: 2 H+ + Pitavastatin = 2 H2O H2O + Pitavastatin-lactone

Names: Hydrolysis of latone to free acid form of pitavastatin in hepatocytes

Source identifiers: BiGG PTVSThc
MetaNetX MNXR162412
